GLI3
Type: protein
Organism: Homo sapiens
Identifier: P10071
Protein name: Transcription activator GLI3

Targets:
GLI3 down-regulates MED12 by binding. PMID 17000779
GLI3 increases the expression of CCND1 by transcriptional regulation (indirect). PMID 19860666, PMID 17419683
GLI3 increases the expression of PTCH1 by transcriptional regulation. PMID 17419683, PMID 16571352, PMID 19860666
GLI3 down-regulates the quantity of FGF8 by transcriptional regulation. PMID 12435361
GLI3 represses the expression of GLI1 by transcriptional regulation (indirect). PMID 16571352
GLI3 represses the expression of MYCN by transcriptional regulation (indirect). PMID 17419683, PMID 19860666